2-hydroxy-6-oxocyclohexane-1-carbonyl-CoA hydrolase (decyclizing)
KEGG reaction R05593

## Equation
2-Hydroxy-6-oxocyclohexane-1-carbonyl-CoA + H2O <=> 3-Hydroxypimeloyl-CoA

## Compounds
* H2O (C00001, H2O)
* 3-Hydroxypimeloyl-CoA (C06714, C28H46N7O20P3S)
* 2-Hydroxy-6-oxocyclohexane-1-carbonyl-CoA (C09825, C28H44N7O19P3S)

## Substrate-product pairs
* 3-Hydroxypimeloyl-CoA / 2-Hydroxy-6-oxocyclohexane-1-carbonyl-CoA (RC01430)

## Enzymes
* 6-oxocyclohex-1-ene-1-carbonyl-CoA hydratase (EC 3.7.1.21)

## Orthologs
* 6-oxocyclohex-1-ene-carbonyl-CoA hydrolase (oah, K07539)

## Comment
* second step of two-step reaction (R05594, R10696+R05593)
* following after R10696
